D-alanine biosynthesis in Deinococcus radiodurans (strain ATCC 13939 / DSM 20539 / JCM 16871 / CCUG 27074 / LMG 4051 / NBRC 15346 / NCIMB 9279 / VKM B-1422 / R1)

Class: Amino-acid biosynthesis

Sub-pathway: D-alanine from L-alanine
Step 1 of 1: Alanine racemase, gene alr (DR_1086), UniProt Q9RVE3, EC 5.1.1.1
  L-alanine = D-alanine [RHEA:20249]
  Cofactors: pyridoxal 5'-phosphate
  Evidence for the pathway: by sequence model
